MNXR194373: reaction in the MetaNetX namespace

Reaction: berkeleyone A (MNXM103049) + 2-oxoglutarate (MNXM1368744) + O2 (MNXM735438) = preaustinoid A (MNXM108188) + CO2 (MNXM13) + succinate (MNXM25) + H2O (WATER)
Mass and charge balanced.
Compounds:
- berkeleyone A (MNXM103049; chebi:69024), C26H38O6, charge 0, SMILES C=C1[C@@]2(C)C[C@H]3[C@]4(C)CC[C@@H](O)C(C)(C)[C@H]4CC[C@]3(C)[C@]1(C(=O)OC)C(=O)[C@@](C)(O)C2=O
- 2-oxoglutarate (MNXM1368744; chebi:16810), C5H4O5, charge -2, SMILES O=C([O-])CCC(=O)C(=O)[O-]
- O2 (MNXM735438; chebi:15379), O2, charge 0, SMILES O=O
- preaustinoid A (MNXM108188; chebi:69023), C26H36O6, charge 0, SMILES C=C1[C@@]2(C)C[C@H]3[C@]4(C)CCC(=O)C(C)(C)[C@H]4CC[C@]3(C)[C@]1(C(=O)OC)C(=O)[C@@](C)(O)C2=O
- CO2 (MNXM13; chebi:16526), CO2, charge 0, SMILES O=C=O
- succinate (MNXM25; chebi:30031), C4H4O4, charge -2, SMILES O=C([O-])CCC(=O)[O-]
- H2O (WATER; mnx:WATER), H2O, charge 0, SMILES [H]O[H]

The same reaction in each source database:
- Rhea 65144: berkeleyone A + 2-oxoglutarate + O2 = preaustinoid A + succinate + CO2 + H2O
